Wnt signaling pathways
Update on Wnt signaling in bone cell biology and bone disease. David G. Monroe, et al. Gene. ;492(1):1-18. PMC3392173, Fig. 1

Wnt signaling pathways. The “canonical” Wnt–β-catenin signaling pathway is illustrated in the center of the diagram. Secreted and intracellular inhibitors of β-catenin are shown on the right side. Wnt signaling pathways that do not involve β-catenin are summarized on the left side.

Text mining of the figure suggests these Homo sapiens genes: CTNNB1, WIF1, SOSTDC1, DKK1, APC, RHO, SRC, LEF1
